Rolipram
Sus scrofa, Comparative Toxicogenomics Database, MeSH D020889

Rolipram results in decreased activity of protein alternative form:
- ADCYAP1 (PMID 16847435)
